SURF4: innate immunity interactions
Curated in InnateDB. Organism: Homo sapiens.

- Complex of 22 interactors (physical association). anti tag coimmunoprecipitation, epithelial cell, embryonic kidney cell line, PMID 21903422
- Complex of 28 interactors (physical association). anti tag coimmunoprecipitation, epithelial cell, embryonic kidney cell line, PMID 21903422